MNXR162453: Kynurenine-Oxoglutarate Transaminase

Reaction: kynurenate (MNXM1113) + L-glutamate (MNXM741173) + H2O (WATER) = 2-oxoglutarate (MNXM1368744) + L-kynurenine (MNXM733142)
Mass and charge balanced.
EC numbers: 2.6.1.7 (kynurenine--oxoglutarate transaminase)

The same reaction in each source database:
- BiGG RE1233C (Kynurenine-Oxoglutarate Transaminase): L-Glutamate + H2O H2O + 4-Hydroxy-2-quinolinecarboxylic acid = 2-Oxoglutarate + L Kynurenine C10H12N2O3
- KEGG R12688 (L-kynurenine:2-oxoglutarate aminotransferase): L-Kynurenine + 2-Oxoglutarate <=> 4-Hydroxy-2-quinolinecarboxylic acid + L-Glutamate + H2O
- MetaCyc RXN-21858: L-kynurenine + 2-oxoglutarate => kynurenate + L-glutamate + H2O + H+
- Rhea 65560: L-kynurenine + 2-oxoglutarate = kynurenate + L-glutamate + H2O
- VMH RE1233C: 2-Oxoglutarate + L-kynurenine => Water + L-glutamate + kynurenate
- VMH RE1233M: 2-Oxoglutarate + L-kynurenine => Water + L-glutamate + kynurenate
